SARS-CoV2 and anti-COVID-19 mRNA pro-vaccine may trigger several pro-carcinogenic pathways while impairing anti-cancer processes
SARS-CoV2 and Anti-COVID-19 mRNA Vaccines: Is There a Plausible Mechanistic Link with Cancer?. Ciro Isidoro, et al. Cancers (Basel). 2025 Dec;17(23). PMC12691228, F1

SARS-CoV2 and anti-COVID-19 mRNA pro-vaccine may trigger several pro-carcinogenic pathways while impairing anti-cancer processes. The virus and the mRNA pro-vaccine share some of these effects triggered by the Spike protein (though the vaccinal Spike is modified), while other effects are unique to the virus (triggered by viral proteins) or to the pro-vaccine (the LNP), as detailed in the following sections

Automatic matches of the figure's words to Homo sapiens gene names (unchecked): NUSAP1, LNPK, RTN1, ZFYVE9, RTN4, SPECC1, CHMP5, ITK, SLC22A3, MTX1, IL17A, IL1A, IL1B, IL6, TNF
